Pathway figure: Metabolomics for the design of new metabolic engineering strategies for improving aerobic succinic acid production in Escherichia coli
Paper: Metabolomics for the design of new metabolic engineering strategies for improving aerobic succinic acid production in Escherichia coli. Antonio Valle, et al. Metabolomics. 2022;18(8):56. PMC9300530, F3
Possible Homo sapiens genes, matched automatically to the figure's text: MAL, CIT, MN1, PGC, GAL

Caption: Map of central carbon pathway of glycolysis, TCA cycle, gluconeogenesis, glycerol assimilation, Pentose Phosphate Pathway (PPP), and several aminoacids pathways, was constructed following EcoCyc Database information including plots with the relativized metabolite values of M4∆gnd and M4-∆iclR strains respect to the M4 values at 24 and 48 h after inoculation with three replicates. In green bars are represented the M4-∆gnd respect to M4 values at 24 h (dark green bars) and at 48 h (light green bars). In grey bars are represented the M4-∆iclR respect to M4 values at 24 h (dark grey bars) and at 48 h (light grey bars) (n = 3). Absence of bars in the graph indicates that there are non-statistically significant differences between the M4-∆gnd and M4-∆iclR mutants respect to that obtained in M4 strain. The asterisks (*) indicate there is statistically significant differences between M4-∆gnd an M4-∆iclR. The red cross (X) indicates the blocking of the pathways by the gene deletion in M4 (1), M4-∆gnd (2), M4-∆iclR (3), M4-∆gnd∆mtlD and M4-∆iclR∆mtlD (4) and M4-∆iclR∆otsA (5) mutant strains. The abbreviations for the intermediate metabolites used in this figure are described as follows: Glyc, glycerol; DHA, dihydroxyacetone; Glyc-3P, glycerol 3-Phosphate; DHAP, dihydroxyacetone phosphate; GAP, glyceraldehyde 3-phosphate; 1,3 BPG, 1,3-bisphosphoglycerate; 3PG, 3-phospho-D-glycerate; 2PG, 2-phosphoglycerate; PEP, phosphoenolpyruvate; Pyr, pyruvate; Ac-CoA, acetyl CoA; Cit, citrate; Aco, aconitate; Isoc, isocitrate; αKG, α-ketoglutarate or 2-oxoglutarate; Suc-CoA, succinyl-CoA; Suc, succinate; Fum, fumarate; Mal, malate; OAA, oxaloacetate; Glyox, glyoxylate; Glyc, glycolate; IclR, isocitrate lyase repressor protein; Glu, glutamate; Gln, glutamine; Act-P, Acetyl phosphate; Ac, acetate; Ala, alanine; 3-Met-2-Ox, 3-methyl-2-oxobutanoate; 4-Met,2-Ox, 4-methyl-2-oxopentanoate; Val, valine; Leu, leucine; Ser, serine; MetGlyox, methylglyoxal; Lac, lactate; FBF, fructose 1,6-bisphosphate; F6P, fructose 6-phosphate; G6P, glucose 6-P; Tre, trehalose; G1P, glucose 1-phosphate; Gal, galactose; Rham, rhamnose; Mnl, mannitol; Man-6P, mannose 6-phosphate; Fru, fructose; 6-PGL, 6-phosphoglucono-1,5-lactone; 6PGC, gluconate 6-phosphate; Ru-5P, ribulose 5-phosphate; Xu-5P, xylulose 5-phosphate; R-5P, ribose 5-phosphate; Sed-7P, sedoheptulose 7-phosphate; E4P, erythrose 4-phophate; Shik, shikimate; Cho, chorismate; 3-Phe-Pyr, 3-Phenylpyruvic acid; Phe, phenylalanine; 2K-3DGP, 2-keto-3-deoxy-6-phospho gluconate. In red are indicated the metabolites that are shown twice in the diagram
